ERBB2-EGFR signaling pathway 4 (Mouse)
Organism: Mus musculus
Type: Gene Ontology causal activity model

Steps, upstream to downstream:
1. receptor ligand activity, enabled by Areg [sequence orthology: PMID 8702723]
   occurs in: extracellular region [PMID 8702723]
   part of: ERBB2-EGFR signaling pathway [PMID 8702723]
   directly positively regulates (+) step 2 (Egfr transmembrane receptor protein tyrosine kinase activity) [sequence orthology: PMID 8702723]
2. transmembrane receptor protein tyrosine kinase activity, enabled by Egfr [direct assay: PMID 8702723]
   occurs in: plasma membrane [PMID 8702723]
   part of: ERBB2-EGFR signaling pathway [PMID 8702723]
   directly positively regulates (+) step 3 (Erbb2 protein tyrosine kinase activity) [direct assay: PMID 8702723]
3. protein tyrosine kinase activity, enabled by Erbb2 [direct assay: PMID 8702723]
   occurs in: plasma membrane [PMID 8702723]
   part of: ERBB2-EGFR signaling pathway [PMID 8702723]

Gene products: Areg, Egfr, Erbb2